MNXR174435: p100

Reaction: complement component protein C4 = complement component protein C4a + complement component protein C4b
Not balanced or not checked.
Compounds:
- complement component protein C4 (MNXM10855; metacycM:C4-Proteins)
- complement component protein C4a (MNXM10856; metacycM:C4a-Proteins)
- complement component protein C4b (MNXM8359; metacycM:C4b-Proteins)
EC numbers: 3.4.21.104 (mannan-binding lectin-associated serine protease-2)

The same reaction in each source database:
- ModelSEED rxn18080 (p100; 3.4.21.104-RXN.c; MASP-2; MASP2; MBP-associated serine protease-2; mannan-binding lectin-associated serine peptidase 2; mannan-binding lectin-associated serine protease-2; mannose-binding lectin-associated serine protease-2): C4-Proteins = C4a-Proteins + C4b-Proteins
